nuciferine (part 2 of 2)
Homo sapiens, Comparative Toxicogenomics Database, MeSH C008692

- PRKAA1 protein affects the reaction [nuciferine results in increased phosphorylation of YAP1 protein] (PMID 31627466)
- nuciferine inhibits the reaction [Palmitic Acid results in decreased phosphorylation of PRKAA2 protein] (PMID 38006352)
- PRKAA2 protein affects the reaction [nuciferine results in increased phosphorylation of YAP1 protein] (PMID 31627466)
- nuciferine inhibits the reaction [Uric Acid results in increased expression of PYCARD protein] (PMID 25499818)
- nuciferine inhibits the reaction [Palmitic Acid results in increased phosphorylation of RELA protein] (PMID 38006352)
- nuciferine inhibits the reaction [Uric Acid results in increased phosphorylation of RELA protein] (PMID 25499818)
- nuciferine inhibits the reaction [TFEB protein binds to RRAGA protein] (PMID 35755273)
- nuciferine inhibits the reaction [TFEB protein binds to RRAGC protein] (PMID 35755273)
- nuciferine inhibits the reaction [Oleic Acid results in increased expression of SCD mRNA] (PMID 26539118)
- nuciferine inhibits the reaction [SLC22A1 protein results in increased uptake of Metformin] (PMID 30294927)
- nuciferine analog inhibits the reaction [Uric Acid results in increased expression of SLC22A12 protein] (PMID 35687986)
- nuciferine analog inhibits the reaction [Uric Acid results in increased expression of SLC2A6 protein] (PMID 35687986)
- nuciferine inhibits the reaction [SLC47A1 protein results in increased uptake of Metformin] (PMID 30294927)
- nuciferine inhibits the reaction [Dehydroepiandrosterone results in decreased expression of SLC7A11 mRNA] (PMID 39285669)
- nuciferine inhibits the reaction [Dehydroepiandrosterone results in decreased expression of SLC7A11 protein] (PMID 39285669)
- SOX2 protein promotes the reaction [nuciferine inhibits the reaction [Dehydroepiandrosterone results in decreased expression of SLC7A11 protein]] (PMID 39285669)
- nuciferine inhibits the reaction [Dehydroepiandrosterone results in decreased expression of SOX2 mRNA] (PMID 39285669)
- nuciferine inhibits the reaction [Dehydroepiandrosterone results in decreased expression of SOX2 protein] (PMID 39285669)
- Chloroquine inhibits the reaction [nuciferine results in decreased expression of SQSTM1 protein] (PMID 35755273)
- dorsomorphin inhibits the reaction [nuciferine inhibits the reaction [Palmitic Acid results in increased expression of SREBF1 mRNA]] (PMID 35565866)
- nuciferine inhibits the reaction [Oleic Acid results in increased expression of SREBF1 mRNA] (PMID 26539118)
- nuciferine inhibits the reaction [Oleic Acid results in increased expression of SREBF1 protein] (PMID 26539118)
- nuciferine inhibits the reaction [Palmitic Acid results in increased expression of SREBF1 mRNA] (PMID 35565866)
- nuciferine results in decreased expression of and results in decreased phosphorylation of STAT3 protein (PMID 37833979)
- [SULT1A1 protein results in increased metabolism of nuciferine] which results in increased abundance of nuciferine metabolite (PMID 33206508)
- [SULT1A3 protein results in increased metabolism of nuciferine] which results in increased abundance of nuciferine metabolite (PMID 33206508)
- [SULT1B1 protein results in increased metabolism of nuciferine] which results in increased abundance of nuciferine metabolite (PMID 33206508)
- [SULT1E1 protein results in increased metabolism of nuciferine] which results in increased abundance of nuciferine metabolite (PMID 33206508)
- dorsomorphin inhibits the reaction [nuciferine affects the localization of TFEB protein] (PMID 37126988)
- nuciferine inhibits the reaction [Palmitic Acid results in increased expression of TLR4 protein] (PMID 38006352)
- nuciferine inhibits the reaction [Uric Acid results in increased expression of TLR4 protein] (PMID 25499818)
- nuciferine inhibits the reaction [Oleic Acid results in increased secretion of TNF protein] (PMID 26539118)
- dorsomorphin inhibits the reaction [nuciferine results in increased expression of UCP1 mRNA] (PMID 35565866)
- [UGT1A4 protein results in increased metabolism of nuciferine] which results in increased abundance of nuciferine metabolite (PMID 33206508)
- [UGT1A9 protein results in increased metabolism of nuciferine] which results in increased abundance of nuciferine metabolite (PMID 33206508)
- Neuroprotective Agents inhibits the reaction [nuciferine results in decreased expression of VIM protein] (PMID 37833979)
- Gemcitabine promotes the reaction [nuciferine results in decreased expression of and results in increased phosphorylation of YAP1 protein] (PMID 31627466)

Effects on cell and tissue processes:
- Neuroprotective Agents inhibits the reaction [nuciferine results in increased apoptotic process], in Tongue, Cell Line, Tumor (PMID 37833979)
- nuciferine affects apoptotic process, in MDA-MB-231 Cells (PMID 29333179)
- nuciferine affects apoptotic process, in MCF-7 Cells (PMID 29333179)
- nuciferine results in increased apoptotic process, in Tongue, Cell Line, Tumor (PMID 37833979)
- nuciferine results in increased apoptotic process, in A549 Cells (PMID 25698245)
- nuciferine affects ATP metabolic process, in Pancreas, Cell Line, Tumor (PMID 31627466)
- [nuciferine affects ATP metabolic process] which results in decreased abundance of Adenosine Triphosphate, in Pancreas, Cell Line, Tumor (PMID 31627466)
- Neuroprotective Agents inhibits the reaction [nuciferine results in decreased cell chemotaxis], in Tongue, Cell Line, Tumor (PMID 37833979)
- nuciferine affects cell chemotaxis, in MDA-MB-231 Cells (PMID 29333179)
- nuciferine results in decreased cell chemotaxis, in HCT116 Cells (PMID 27180984)
- nuciferine results in decreased cell chemotaxis, in HT29 Cells (PMID 27180984)
- nuciferine results in decreased cell chemotaxis, in Neurons, Cell Line, Tumor (PMID 27180984)
- nuciferine results in decreased cell chemotaxis, in Lung, Cell Line, Tumor (PMID 27180984)
- nuciferine results in decreased cell chemotaxis, in Tongue, Cell Line, Tumor (PMID 37833979)
- Neuroprotective Agents inhibits the reaction [nuciferine results in decreased cell growth], in Tongue, Cell Line, Tumor (PMID 37833979)
- nuciferine inhibits the reaction [Nicotine results in increased cell growth], in A549 Cells (PMID 25698245)
- nuciferine promotes the reaction [Gemcitabine results in decreased cell growth], in Pancreas, Cell Line, Tumor (PMID 31627466)
- nuciferine results in decreased cell growth, in Neurons, Cell Line, Tumor (PMID 27180984)
- nuciferine results in decreased cell growth, in Tongue, Cell Line, Tumor (PMID 37833979)
- nuciferine results in decreased cell growth, in Pancreas, Cell Line, Tumor (PMID 31627466)
- Neuroprotective Agents inhibits the reaction [nuciferine results in decreased cell population proliferation], in Tongue, Cell Line, Tumor (PMID 37833979)
- nuciferine affects cell population proliferation, in MCF-7 Cells (PMID 29333179)
- nuciferine results in decreased cell population proliferation, in Tongue, Cell Line, Tumor (PMID 37833979)
- nuciferine results in decreased cell population proliferation, in MDA-MB-231 Cells (PMID 29333179)
- [nuciferine results in increased susceptibility to Gemcitabine] which results in decreased cell population proliferation, in Pancreas, Cell Line, Tumor (PMID 31627466)
- dorsomorphin inhibits the reaction [nuciferine inhibits the reaction [[Palmitic Acid affects cellular lipid metabolic process] which results in increased abundance of Lipids]], in Hep G2 Cells (PMID 35565866)
- nuciferine inhibits the reaction [[Palmitic Acid affects cellular lipid metabolic process] which results in increased abundance of Lipids], in Hep G2 Cells (PMID 35565866)
- Neuroprotective Agents inhibits the reaction [nuciferine results in decreased cellular metabolic process], in Tongue, Cell Line, Tumor (PMID 37833979)
- nuciferine affects cellular metabolic process, in MCF-7 Cells (PMID 29333179)
- nuciferine affects cellular metabolic process, in MDA-MB-231 Cells (PMID 29333179)
- nuciferine affects cellular metabolic process, in Prostate, Cell Line, Tumor (PMID 25372397)
- nuciferine inhibits the reaction [Nicotine results in increased cellular metabolic process], in A549 Cells (PMID 25698245)
- nuciferine promotes the reaction [Gemcitabine results in decreased cellular metabolic process], in Pancreas, Cell Line, Tumor (PMID 31627466)
- nuciferine results in decreased cellular metabolic process, in Larynx, Cell Line, Tumor (PMID 34011804)
- nuciferine results in decreased cellular metabolic process, in Neurons, Cell Line, Tumor (PMID 27180984)
- nuciferine results in decreased cellular metabolic process, in A549 Cells (PMID 27180984)
- nuciferine results in decreased cellular metabolic process, in HT29 Cells (PMID 27180984)
- nuciferine results in decreased cellular metabolic process, in HCT116 Cells (PMID 27180984)
- nuciferine results in decreased cellular metabolic process, in Lung, Cell Line, Tumor (PMID 27180984)
- nuciferine results in decreased cellular metabolic process, in Tongue, Cell Line, Tumor (PMID 37833979)
- [nuciferine results in increased susceptibility to Gemcitabine] which results in decreased cellular metabolic process, in Pancreas, Cell Line, Tumor (PMID 31627466)
- TRIM44 protein inhibits the reaction [nuciferine results in decreased cellular metabolic process], in Larynx, Cell Line, Tumor (PMID 34011804)
- nuciferine inhibits the reaction [Hydrogen Peroxide results in increased cellular senescence], in Dermis, Fibroblasts, Cell Line (PMID 36500241)
- nuciferine inhibits the reaction [[Hydrogen Peroxide results in increased cellular senescence] which results in increased activity of GLB1 protein], in Dermis, Fibroblasts, Cell Line (PMID 36500241)
- nuciferine inhibits the reaction [[Oleic Acid affects cellular triglyceride homeostasis] which results in increased abundance of Triglycerides], in Hep G2 Cells (PMID 26539118)
- nuciferine inhibits the reaction [[Oleic Acid affects fatty acid homeostasis] which results in increased abundance of Fatty Acids], in Hep G2 Cells (PMID 26539118)
- nuciferine inhibits the reaction [[Uric Acid results in increased interleukin-1 beta production] which results in increased secretion of IL1B protein], in Kidney Tubules, Proximal, Epithelial Cells, Cell Line (PMID 25499818)
- nuciferine affects mitotic cell cycle process, in MDA-MB-231 Cells (PMID 29333179)
- nuciferine affects mitotic cell cycle process, in MCF-7 Cells (PMID 29333179)
- [nuciferine affects mitotic cell cycle process] which results in increased mitotic G1 phase, in MDA-MB-231 Cells (PMID 29333179)
- [nuciferine affects mitotic cell cycle process] which results in increased mitotic G2 phase, in MCF-7 Cells (PMID 29333179)
- nuciferine results in increased negative regulation of cell cycle, in Synoviocytes, Cell Line (PMID 38658097)
- nuciferine inhibits the reaction [Hydrogen Peroxide results in increased negative regulation of cell migration], in Human Umbilical Vein Endothelial Cells, Cells, Cultured (PMID 37126988)
- nuciferine results in increased negative regulation of cell migration, in Synoviocytes, Cell Line (PMID 38658097)
- nuciferine inhibits the reaction [Hydrogen Peroxide results in increased negative regulation of cell population proliferation], in Human Umbilical Vein Endothelial Cells, Cells, Cultured (PMID 37126988)
- nuciferine results in increased negative regulation of cell population proliferation, in Synoviocytes, Cell Line (PMID 38658097)
- nuciferine inhibits the reaction [Dehydroepiandrosterone results in increased negative regulation of superoxide dismutase activity], in Ovary, Granulosa Cells, Cell Line, Tumor (PMID 39285669)
- SOX2 protein promotes the reaction [nuciferine inhibits the reaction [Dehydroepiandrosterone results in increased negative regulation of superoxide dismutase activity]], in Ovary, Granulosa Cells, Cell Line, Tumor (PMID 39285669)
- nuciferine inhibits the reaction [Dehydroepiandrosterone results in increased positive regulation of apoptotic process], in Ovary, Granulosa Cells, Cell Line, Tumor (PMID 39285669)
- nuciferine results in increased positive regulation of apoptotic process, in Synoviocytes, Cell Line (PMID 38658097)
- nuciferine inhibits the reaction [Dehydroepiandrosterone results in increased positive regulation of ferroptosis], in Ovary, Granulosa Cells, Cell Line, Tumor (PMID 39285669)
- nuciferine inhibits the reaction [Dehydroepiandrosterone results in increased positive regulation of lipid catabolic process], in Ovary, Granulosa Cells, Cell Line, Tumor (PMID 39285669)
- 1,2-bis(2-aminophenoxy)ethane N,N,N',N'-tetraacetic acid acetoxymethyl ester inhibits the reaction [nuciferine results in increased positive regulation of nitric oxide biosynthetic process], in Human Umbilical Vein Endothelial Cells (PMID 25409881)
- [nuciferine results in increased phosphorylation of NOS3 protein] which results in increased positive regulation of nitric oxide biosynthetic process, in Human Umbilical Vein Endothelial Cells (PMID 25409881)
- nuciferine results in increased positive regulation of nitric oxide biosynthetic process, in Human Umbilical Vein Endothelial Cells (PMID 25409881)
- nuciferine inhibits the reaction [Dehydroepiandrosterone results in increased positive regulation of reactive oxygen species biosynthetic process], in Ovary, Granulosa Cells, Cell Line, Tumor (PMID 39285669)
- SOX2 protein promotes the reaction [nuciferine inhibits the reaction [Dehydroepiandrosterone results in increased positive regulation of reactive oxygen species biosynthetic process]], in Ovary, Granulosa Cells, Cell Line, Tumor (PMID 39285669)
- nuciferine inhibits the reaction [[Glucose deficiency co-treated with Oxygen deficiency] results in increased positive regulation of tight junction disassembly], in Heart, Microvessels, Endothelial Cells, Cell Line (PMID 38528077)
- Wortmannin inhibits the reaction [nuciferine inhibits the reaction [[Glucose deficiency co-treated with Oxygen deficiency] results in increased positive regulation of tight junction disassembly]], in Heart, Microvessels, Endothelial Cells, Cell Line (PMID 38528077)
- dorsomorphin inhibits the reaction [nuciferine inhibits the reaction [[Palmitic Acid affects triglyceride metabolic process] which results in increased abundance of Triglycerides]], in Hep G2 Cells (PMID 35565866)
- nuciferine inhibits the reaction [[osteum affects triglyceride metabolic process] which results in increased abundance of Triglycerides], in Hep G2 Cells (PMID 33596472)
- nuciferine inhibits the reaction [[Palmitic Acid affects triglyceride metabolic process] which results in increased abundance of Triglycerides], in Hep G2 Cells (PMID 35565866)
- Neuroprotective Agents inhibits the reaction [nuciferine results in decreased wound healing, spreading of cells], in Tongue, Cell Line, Tumor (PMID 37833979)
- nuciferine results in decreased wound healing, spreading of cells, in Tongue, Cell Line, Tumor (PMID 37833979)
